Caps2, Bdnf, Ntf3 mouse PMID:19238500
Organism: Mus musculus
Type: Gene Ontology causal activity model

Activities in causal order:
1. activity of Caps2 [mutant phenotype: PMID 19238500]
   is causally upstream of or within brain-derived neurotrophic factor receptor signaling pathway [mutant phenotype: PMID 19238500]

2. activity of Caps2 [mutant phenotype: PMID 19238500]
   is causally upstream of or within step 3 (protein secretion) [mutant phenotype: PMID 19238500]

3. protein secretion
   input: Bdnf [PMID 19238500]; Ntf3 [PMID 19238500]

4. activity of Caps2 [mutant phenotype: PMID 19238500]
   is causally upstream of or within social behavior [mutant phenotype: PMID 19238500]

5. activity of Caps2 [direct assay: PMID 19238500]
   occurs in: cerebellar granule cell [PMID 19238500]

6. activity of Caps2 [direct assay: PMID 19238500]
   occurs in: parallel fiber [PMID 19238500]

7. activity of Caps2 [direct assay: PMID 19238500]
   occurs in: secretory vesicle [PMID 19238500]

8. activity of Bdnf [direct assay: PMID 19238500]
   occurs in: secretory vesicle [PMID 19238500]

9. activity of Ntf3 [direct assay: PMID 19238500]
   occurs in: secretory vesicle [PMID 19238500]

10. activity of Caps2 [mutant phenotype: PMID 19238500]
   is causally upstream of or within cerebellum development [mutant phenotype: PMID 19238500]

11. activity of Caps2 [mutant phenotype: PMID 19238500]
   is causally upstream of or within step 12 (cell death) [mutant phenotype: PMID 19238500]

12. cell death
   occurs in: granule cell [PMID 19238500]

13. activity of Caps2 [mutant phenotype: PMID 19238500]
   is causally upstream of or within step 14 (dendrite development) [mutant phenotype: PMID 19238500]

14. dendrite development
   occurs in: Purkinje cell [PMID 19238500]

15. activity of Caps2 [mutant phenotype: PMID 19238500]
   is causally upstream of or within step 16 (synapse organization) [mutant phenotype: PMID 19238500]

16. synapse organization
   occurs in: Purkinje cell [PMID 19238500]

17. activity of Caps2 [mutant phenotype: PMID 19238500]
   is causally upstream of or within hippocampal interneuron differentiation [mutant phenotype: PMID 19238500]

Gene products: Bdnf, Caps2, Ntf3